SorR, Oxidoreductase (MITE MITE0000468; uniprot Q9ADL7, genpept AAK19893.1)

Organism: Sorangium cellulosum
Cluster: soraphen A (MIBiG BGC0000147)
Cofactors: NADP
Although SorR is homologous to reductase domains of PKSs, it could conceivably function in the reverse as an oxidase

Reaction 1: reduction. Possibily oxidation of soraphen x, followed by hemiacetalization to soraphen B 
  CO[C@H]1CCCC[C@@H](c2ccccc2)OC(=O)[C@@H](C)C(O)(O)[C@H](OC)[C@@H](O)[C@H](C)C(O)[C@@H](C)CC[C@H]1O => CO[C@H]1CCCC[C@@H](c2ccccc2)OC(=O)[C@@H](C)[C@@]2(O)O[C@H]([C@@H](C)[C@H](O)[C@H]2OC)[C@@H](C)CC[C@H]1O
  reaction SMARTS: [#8:1]=[#6:16]1-[#8:17]-[#6@@:24](-[#6:25]-[#6:26]-[#6:27]-[#6:28]-[#6@@:31](-[#6@@:33](-[#6:34]-[#6:35]-[#6@:36](\[#6:37])-[#6:3](-[#6@:5](-[#6@@:7](-[#6@:10](-[#6:13](-[#6@@:15]-1\[#6:14])(-[#8])-[#8:11])/[#8:9]-[#6:8])\[#8:6])/[#6:4])-[#8:2])/[#8:32])/[#8:30]-[#6:29])\[#6:23]1:[#6:22]:[#6:21]:[#6:20]:[#6:19]:[#6:18]:1>>[#8:1]=[#6:16]1-[#8:17]-[#6@@:24](-[#6:25]-[#6:26]-[#6:27]-[#6:28]-[#6@@:31](-[#6@@:33](-[#6:34]-[#6:35]-[#6@:36](/[#6:37])-[#6@:3]2-[#6@:5](-[#6@@:7](-[#6@:10](-[#6@:13](-[#6@@:15]-1/[#6:14])(\[#8:11])-[#8:2]/2)/[#8:9]-[#6:8])\[#8:6])/[#6:4])\[#8:32])\[#8:30]-[#6:29])/[#6:23]1:[#6:18]:[#6:19]:[#6:20]:[#6:21]:[#6:22]:1
  evidence: Inference from genomic data and chemical structure; doi:10.1016/S0378-1119(02)00396-7

References: doi:10.1016/S0378-1119(02)00396-7